Pathway figure: A “footprint” of plant carbon fixation cycle functions during the development of a heterotrophic fungus
Paper: A “footprint” of plant carbon fixation cycle functions during the development of a heterotrophic fungus. Xueliang Lyu, et al. Sci Rep. 2015;5:12952. PMC4642529, F1

Caption: Enzyme commission (EC) codes in red ellipses indicate the corresponding enzymes are present in both S. sclerotiorum and A. thaliana. EC codes in green ellipses indicate the corresponding enzymes are present only in A. thaliana. EC code in purple ellipse indicate the corresponding enzyme is present only in S. sclerotiorum. Solid black dots indicate the compounds or intermediate products in the carbon fixation pathway.
